SB 297006
Homo sapiens, Comparative Toxicogenomics Database, MeSH C417502

Interactions in context:
- SB 297006 inhibits the reaction [CCL26 protein binds to and results in increased activity of CCR3 protein] (PMID 37788752)
